Pyridoxine 5'-phosphate biosynthesis in Cronobacter sakazakii (strain ATCC BAA-894) (Enterobacter sakazakii)

Class: Cofactor biosynthesis

Sub-pathway: pyridoxine 5'-phosphate from D-erythrose 4-phosphate
Step 1 of 5: D-erythrose-4-phosphate dehydrogenase, gene epd (ESA_00408), UniProt A7MJQ2, EC 1.2.1.72
  D-erythrose 4-phosphate + NAD(+) + H2O = 4-phospho-D-erythronate + NADH + 2 H(+) [RHEA:12056]
  Location: Cytoplasm
  Evidence for the pathway: by sequence model
Step 2 of 5: Erythronate-4-phosphate dehydrogenase, gene pdxB (ESA_00896), UniProt A7MH63, EC 1.1.1.290
  4-phospho-D-erythronate + NAD(+) = (R)-3-hydroxy-2-oxo-4-phosphooxybutanoate + NADH + H(+) [RHEA:18829]
  Location: Cytoplasm
  Function: Catalyzes the oxidation of erythronate-4-phosphate to 3-hydroxy-2-oxo-4-phosphonooxybutanoate.
  Evidence for the pathway: by sequence model
Step 3 of 5: Phosphoserine aminotransferase, gene serC (ESA_02437), UniProt A7MES8, EC 2.6.1.52
  O-phospho-L-serine + 2-oxoglutarate = 3-phosphooxypyruvate + L-glutamate [RHEA:14329]
  4-(phosphooxy)-L-threonine + 2-oxoglutarate = (R)-3-hydroxy-2-oxo-4-phosphooxybutanoate + L-glutamate [RHEA:16573]
  Cofactors: pyridoxal 5'-phosphate
  Location: Cytoplasm
  Function: Catalyzes the reversible conversion of 3-phosphohydroxypyruvate to phosphoserine and of 3-hydroxy-2-oxo-4-phosphonooxybutanoate to phosphohydroxythreonine.
  Evidence for the pathway: by sequence model
